Organism: Candida glabrata (strain ATCC 2001 / BCRC 20586 / JCM 3761 / NBRC 0622 / NRRL Y-65 / CBS 138) (Yeast) (Nakaseomyces glabratus)

Sub-pathway: L-methionine from S-methyl-5-thio-alpha-D-ribose 1-phosphate
Step 1 of 6: Methylthioribose-1-phosphate isomerase, gene MRI1 (CAGL0D04576g), UniProt Q6FVY2, EC 5.3.1.23
  5-(methylsulfanyl)-alpha-D-ribose 1-phosphate = 5-(methylsulfanyl)-D-ribulose 1-phosphate [RHEA:19989]
  Location: Cytoplasm. Nucleus
  Function: Catalyzes the interconversion of methylthioribose-1-phosphate (MTR-1-P) into methylthioribulose-1-phosphate (MTRu-1-P).
  Evidence for the pathway: by sequence model
Step 2 of 6: Methylthioribulose-1-phosphate dehydratase, gene MDE1 (CAGL0M07876g), UniProt Q6FJA5, EC 4.2.1.109
  5-(methylsulfanyl)-D-ribulose 1-phosphate = 5-methylsulfanyl-2,3-dioxopentyl phosphate + H2O [RHEA:15549]
  Cofactors: Zn(2+)
  Location: Cytoplasm
  Function: Catalyzes the dehydration of methylthioribulose-1-phosphate (MTRu-1-P) into 2,3-diketo-5-methylthiopentyl-1-phosphate (DK-MTP-1-P).
  Evidence for the pathway: by sequence model
Step 3 of 6: Enolase-phosphatase E1, gene UTR4 (CAGL0L01287g), UniProt Q6FLR5, EC 3.1.3.77
  5-methylsulfanyl-2,3-dioxopentyl phosphate + H2O = 1,2-dihydroxy-5-(methylsulfanyl)pent-1-en-3-one + phosphate [RHEA:21700]
  Cofactors: Mg(2+)
  Location: Cytoplasm. Nucleus
  Evidence for the pathway: by sequence model
Step 4 of 6: Enolase-phosphatase E1, gene UTR4 (CAGL0L01287g), UniProt Q6FLR5, EC 3.1.3.77
  5-methylsulfanyl-2,3-dioxopentyl phosphate + H2O = 1,2-dihydroxy-5-(methylsulfanyl)pent-1-en-3-one + phosphate [RHEA:21700]
  Cofactors: Mg(2+)
  Location: Cytoplasm. Nucleus
  Evidence for the pathway: by sequence model

Pathway: L-methionine biosynthesis via salvage pathway (amino-acid biosynthesis) in Candida glabrata (strain ATCC 2001 / BCRC 20586 / JCM 3761 / NBRC 0622 / NRRL Y-65 / CBS 138) (Yeast) (Nakaseomyces glabratus).
